Organism: Bacillus anthracis (strain CDC 684 / NRRL 3495)

Sub-pathway: glycine from L-serine
Step 1 of 1: Serine hydroxymethyltransferase, gene glyA (BAMEG_5605), UniProt C3LFJ0, EC 2.1.2.1
  (6R)-5,10-methylene-5,6,7,8-tetrahydrofolate + glycine + H2O = (6S)-5,6,7,8-tetrahydrofolate + L-serine [RHEA:15481]
  Cofactors: pyridoxal 5'-phosphate
  Location: Cytoplasm
  Evidence for the pathway: by sequence model

Pathway: glycine biosynthesis (amino-acid biosynthesis) in Bacillus anthracis (strain CDC 684 / NRRL 3495).
